Text mining of the figure suggests these Homo sapiens genes: MB, ALPP, SERPINB1, NDUFA10, SERPINB6
Text mining of the figure suggests these Mus musculus genes: Mb, Ndufa10, amd

Caption: Graph represents functional interactomes constructed with Ingenuity Pathway Analysis tool using lineage specific (B16-MDSCs vs DCs) differentially expressed proteins, which shows detailed interaction relationships between the input nodes (differentially expressed proteins between MDSCs and DCs), and regulatory kinases encircled in blue. This interactome links AKT/SRC kinases with mitochondrial respiration and dysfunction, protection against oxidative stress and extracellular matrix remodeling. Nodes in red, up-regulated proteins. Nodes in green, down-modulated proteins. In white, predicted protein nodes. A, activation; B, binding; C, causes/leads to; CC, chemical-chemical interaction; CP, chemical-protein interaction; E, expression; EC, enzyme catalysis; I, inhibition; L, proteolysis; LO, localization; M, biochemical modification; MB, group/complex; P, phosphorylation/dephosphorylation; PD Protein-DNA binding; PP Protein-Protein binding; PR Protein-RNA binding; RB Regulation of Binding; RE Reaction; RR RNA-RNA Binding; T Transcription; TR Translocation. Dash arrows, indirect interactions.
Paper: A core of kinase-regulated interactomes defines the neoplastic MDSC lineage. Maria Gato-Cañas, et al. Oncotarget. 2015 Sep 29;6(29):27160-27175. PMC4694980, F2
Pathway figure: A core of kinase-regulated interactomes defines the neoplastic MDSC lineage
